KYNU (Homo sapiens): relations recorded in PathBank
The pairs below are inferred automatically from reactions and complexes. Any citations are for those, not for the pair itself.

KYNU catalyses a step that precedes the step catalysed by GPT [PMID 1931970, 9180257, 11863375]; GPT2 [PMID 9180257, 11863375].